# References for The Intimin/Invasin (Int/Inv) or Autotransporter-3 (AT-3) Family (TC 1.B.54)

Adams, T.M., A. Wentzel, and H. Kolmar. (2005). Intimin-mediated export of passenger proteins requires maintenance of a translocation-competent conformation. J. Bacteriol. 187: 522-533.
Batchelor, M., S. Prasannan, S. Daniell, S. Reece, I. Connerton, G. Bloomberg, G. Dougan, G. Frankel, and S. Matthews. (2000). Structural basis for recognition of the translocated intimin receptor (Tir) by intimin from enteropathogenic Escherichia coli. EMBO. J. 19: 2452-2464.
Gal-Mor, O., D.L. Gibson, D. Baluta, B.A. Vallance, and B.B. Finlay. (2008). A novel secretion pathway of Salmonella enterica acts as an antivirulence modulator during salmonellosis. PLoS Pathog 4: e1000036.
Hamburger, Z.A., M.S. Brown, R.R. Isberg, and P.J. Bjorkman. (1999). Crystal structure of invasin: a bacterial integrin-binding protein. Science 286: 291-295.
Leo, J.C., I. Grin, and D. Linke. (2012). Type V secretion: mechanism(s) of autotransport through the bacterial outer membrane. Philos Trans R Soc Lond B Biol Sci 367: 1088-1101.
Leo, J.C., P. Oberhettinger, S. Yoshimoto, D.B. Udatha, J.P. Morth, M. Schütz, K. Hori, and D. Linke. (2016). Secretion of the Intimin Passenger Domain Is Driven by Protein Folding. J. Biol. Chem. 291: 20096-20112.
Luo, Y., E.A. Frey, R.A. Pfuetzner, A.L. Creagh, D.G. Knoechel, C.A. Haynes, B.B. Finlay, and N.C. Strynadka. (2000). Crystal structure of enteropathogenic Escherichia coli intimin-receptor complex. Nature 405: 1073-1077.
Martinez-Gil, M., K.G.K. Goh, E. Rackaityte, C. Sakamoto, B. Audrain, D.G. Moriel, M. Totsika, J.M. Ghigo, M.A. Schembri, and C. Beloin. (2017). YeeJ is an inverse autotransporter from Escherichia coli that binds to peptidoglycan and promotes biofilm formation. Sci Rep 7: 11326.
Saier, M.H., Jr. (2006). Protein secretion and membrane insertion systems in gram-negative bacteria. J. Membr. Biol. 214: 75-90.
Touzé, T., R.D. Hayward, J. Eswaran, J.M. Leong, and V. Koronakis. (2004). Self-association of EPEC intimin mediated by the β-barrel-containing anchor domain: a role in clustering of the Tir receptor. Mol. Microbiol. 51: 73-87.
Tsai, J.C., M.R. Yen, R. Castillo, D.L. Leyton, I.R. Henderson, and M.H. Saier, Jr. (2010). The bacterial intimins and invasins: a large and novel family of secreted proteins. PLoS One 5: e14403.
Wentzel, A., A. Christmann, T. Adams, and H. Kolmar. (2001). Display of passenger proteins on the surface of Escherichia coli K-12 by the enterohemorrhagic E. coli intimin EaeA. J. Bacteriol. 183: 7273-7284.